# 1,2,3,7,8-Pentachlorodibenzodioxin
KEGG compound C18099
Also called: 1,2,3,7,8-Pentachlorodibenzo-p-dioxin; 1,2,3,7,8-PeCDD; PCDD 54

[Properties]
Formula: C12H3Cl5O2
Exact mass: 353.8576
Mol weight: 356.41

[Pathways]
Dioxin degradation (map00621)

[Classification]
Endocrine disrupting compounds > Dioxins and dioxin-like compounds > PCDDs

[Cross-references]
CAS: 40321-76-4
PubChem: 96024316
NIKKAJI: J34.849J
